A lipid-related gene of Drosophila melanogaster (LIPID MAPS Proteome Database).

GO function: catalytic activity (IEA); long-chain fatty acid transporter activity (ISS)
GO process: long-chain fatty acid transport (ISS); triglyceride homeostasis (IMP)
GO component: endomembrane system (IDA); plasma membrane (ISS)
Domains: AMP-binding enzyme C-terminal domain; AMP-binding, conserved site; AMP-dependent synthetase/ligase

Together, these records describe Fatp, Fatty acid (long chain) transport protein (Drosophila melanogaster).